A model summarizing the results of the study in which the miR-301a molecule inhibits the PIAS3 enzyme, resulting in the promotion of the IL-6/23 receptor–STAT3 pathway and stimulation of Th17 differentiation
microRNA-301a regulation of a T-helper 17 immune response controls autoimmune demyelination. Marcin P. Mycko, et al. Proc Natl Acad Sci U S A. 2012 May 15;109(20):E1248-E1257. PMC3356660, F1

A model summarizing the results of the study in which the miR-301a molecule inhibits the PIAS3 enzyme, resulting in the promotion of the IL-6/23 receptor–STAT3 pathway and stimulation of Th17 differentiation. Conversely, miR-301a inhibition with a specific molecule, antagomir, impairs Th17 development and down-regulates experimental autoimmune encephalomyelitis, an animal model of multiple sclerosis.

Candidate Homo sapiens genes, from OCR of the figure and alias matching: IL23R, PIAS3, STAT3
